ketogluconate metabolism in an organism that the file does not name
Subsystem of OptFlux repository model iCyn731, a genome-scale metabolic model of an organism that the file does not name. It holds 2 reactions and 1 gene.
The model file names no subsystems; reactions are grouped by the subsystem or pathway that their identifiers have in BiGG, VMH, KEGG or MetaCyc, so a group may be only a fragment of its pathway.

reaction | equation | compartment | EC | gene rule | PMID
2-dehydro-D-gluconate:NADP+ 2-oxidoreductase | NADP + 2-Dehydro-D-gluconate <-> H+ + NADPH + 2,5-diketo-D-gluconate | cytosol | 1.1.1.274 | Cyan7425_3927 | -
2-dehydro-L-idonate:NADP+ 5-oxidoreductase | NADP + L-Sorbosonate <-> H+ + NADPH + 2,5-diketo-D-gluconate | cytosol | 1.1.1.274 | Cyan7425_3927 | -